Curated lipid reactions of one Escherichia coli K-12 enzyme (SwissLipids):

1. H2O + dodecanoyl-CoA => CoA + H+ + dodecanoate (RHEA:30136)
2. H2O + butanoate ester => aliphatic alcohol + H+ + butyrate (RHEA:47349)
3. hexadecanoyl-CoA + H2O => CoA + hexadecanoate + H+ (RHEA:16646)
4. H2O + hexanoate ester => aliphatic alcohol + hexanoate + H+ (RHEA:47353)
5. octanoate ester + H2O => aliphatic alcohol + H+ + octanoate (RHEA:47357)

The entry described above is tesA  (Thioesterase 1/protease 1/lysophospholipase L1, P0ADA1), Escherichia coli K-12.